ATR mutation
KEGG variant 545v1, Homo sapiens
Type: Loss of function
Gene: ATR  ATR checkpoint kinase

Variations
  mutations; OmimVar: 601215

Networks
  Double-strand break repair (nt06506)
  Interstrand crosslink repair (nt06508)

Diseases
  Seckel syndrome (H00992)
  Familial cutaneous telangiectasia and cancer syndrome (H02576)

References
  Mokrani-Benhelli H et al. Primary microcephaly, impaired DNA replication, and genomic instability caused by compound heterozygous ATR mutations. Hum Mutat 34:374-84 (2013) doi:10.1002/humu.22245
  Tanaka A et al. Germline mutation in ATR in autosomal- dominant oropharyngeal cancer syndrome. Am J Hum Genet 90:511-7 (2012) doi:10.1016/j.ajhg.2012.01.007
